Organism: Mus musculus
Source: CORUM 5.0

Subunits:
1. Dtna
2. Sgca
3. Sgcb
4. Sgcd
5. Sgcg
6. Snta1
7. Sntb1
8. Sspn

Complex: Sarcoglycan-sarcospan-syntrophin-dystrobrevin complex